Fatty acid biosynthesis in Colwellia psychrerythraea (strain 34H / ATCC BAA-681) (Vibrio psychroerythus)

Class: Lipid metabolism

Member: Acyl carrier protein, gene acpP (CPS_2298), UniProt Q482J9
  Location: Cytoplasm
  Function: Carrier of the growing fatty acid chain in fatty acid biosynthesis.
  Evidence for the pathway: by sequence model
Member: 3-hydroxydecanoyl-[acyl-carrier-protein] dehydratase, gene fabA (CPS_3274), UniProt Q47Z14, EC 4.2.1.59, 5.3.3.14
  a (3R)-hydroxyacyl-[ACP] = a (2E)-enoyl-[ACP] + H2O [RHEA:13097]
  (3R)-hydroxydecanoyl-[ACP] = (2E)-decenoyl-[ACP] + H2O [RHEA:41860]
  (2E)-decenoyl-[ACP] = (3Z)-decenoyl-[ACP] [RHEA:23568]
  Location: Cytoplasm
  Evidence for the pathway: by sequence model
Member: Enoyl-[acyl-carrier-protein] reductase [NADH], gene fabV (CPS_0713), UniProt Q488Q1, EC 1.3.1.9
  a 2,3-saturated acyl-[ACP] + NAD(+) = a (2E)-enoyl-[ACP] + NADH + H(+) [RHEA:10240]
  Function: Involved in the final reduction of the elongation cycle of fatty acid synthesis (FAS II). Catalyzes the reduction of a carbon-carbon double bond in an enoyl moiety that is covalently linked to an acyl carrier protein (ACP).
  Evidence for the pathway: by sequence model
